Pathway figure: Plastid transcription machinery and its coordination with the expression of nuclear genome: Plastid-Encoded Polymerase, Nuclear-Encoded Polymerase and the Genomes Uncoupled 1-mediated retrograde communication
Paper: The plastid transcription machinery and its coordination with the expression of nuclear genome: Plastid-Encoded Polymerase, Nuclear-Encoded Polymerase and the Genomes Uncoupled 1-mediated retrograde communication. Luca Tadini, et al. Philos Trans R Soc Lond B Biol Sci. 2020 Jun 22;375(1801):20190399. PMC7209951, F1

Caption: Schematic overview of the GUN1-dependent coordination of plastid and nuclear transcriptional machinery in three different scenarios: early stages of chloroplast development (a), altered protein homeostasis (b) and altered protein homeostasis in the absence of GUN1 protein (c). The role of GUN1 becomes evident when chloroplast biogenesis is altered either by chemical treatments (lincomycin of norflurazon) or genetic defects that impair plastid protein homeostasis (see panels indicated as altered proteostasis) [,,]. Under these conditions, GUN1 has been reported to (i) interact with NEP and favour accumulation of NEP-dependent transcripts, including ycf1 that encodes the Tic214 subunit of the protein translocon at the inner envelope membrane of chloroplasts []; (ii) interact with MORF2, a component of the Editosome protein complex, and edit NEP-dependent transcripts, including rpoB and rpoC1, but also rps12, rps14, ndhB and ndhD mRNAs []; (iii) interact with cpHSC70-1 and regulate plastid protein import (this detail is not shown) []. Overaccumulation of preproteins in the cytosol of gun1 cotyledon cells induces the accumulation of cytosolic HSP90 proteins that favour PhANGs transcription [,]. This could be obtained by either 26S proteasome-dependent degradation of negative transcriptional regulators or activation, through HSP90-promoting folding, of positive ones (transcription factors, TFs). It is conceivable that a similar mechanism could be active even at early stages of chloroplast development [], to fine-tune the chloroplast and nuclear transcription machineries with respect to the developmental needs. However, under these conditions the accumulation of preproteins and downstream components of the signalling pathway have not been described yet. Note that the thickness and brightness of lines and shapes is directly proportional to the activity of the specific process. cTP, chloroplast transite peptide; TOC, translocon at the outer chloroplast membrane; TIC, translocon at the inner chloroplast membrane; Lin, lincomycin; NF, norflurazon; prp, plastid ribosomal protein mutants; PGE, plastid gene expression, defined as transcription and translation rate of plastid-encoded genes.
